CellML model: Mathematical Model Of An Adult Human Atrial Cell, 1998

Publication: PMID 9440706

This is the original unchecked version of the model imported from the previous CellML model repository, 24-Jan-2006. Update: This model was fixed on 20/03/07 by James R. Lawson
Version 2 produced the following error message when run in PCenv: "Error: Unsupported predefined operator diff while processing component intracellular_ion_concentrations." Having fixed this error, a second error message was produced: "Error: Unsupported predefined operator diff while processing component intracellular_Ca_buffering." This error was also fixed.
Over the past decade, extensive voltage-clamp and action potential data from human atrial myocytes have been published from a number of laboratories. Based on these experimental data, A. Nygren, C. Fiset, L. Firek, J.W. Clark, D.S. Lindblad, R.B. Clark and W.R. Giles have published a mathematical model of the electrophysiological responses of a representative human atrial cell. Their model is sufficiently accurate to have predictive capabilities for selected aspects of the electrophysiological responses in the human atrium. Emphasis has been placed on the functional roles of the K+ currents during repolarisation.
The mathematical model is based on the classical formulation of Hodgkin and Huxley (see The Hodgkin-Huxley Squid Axon Model, 1952). Ionic currents through the sarcolemma are coupled with a fluid compartment model (see below), which accounts for changes in ionic concentrations in the cytoplasm and sarcoplasmic reticulum.
The complete original paper reference is cited below:
Mathematical Model of an Adult Human Atrial Cell: The Role of K+ Currents in Repolarization, A Nygren, C. Fiset, L. Firek, J.W. Clark, D.S. Lindblad, R.B. Clark and W.R. Giles, 1998, Circulation Research , 82, 63-81. (Full text and PDF versions of the article are available for Journal Members on the Circulation Research website.) PubMed ID: 9440706
The raw CellML description of the Nygren et al 1998 mathematical model of an adult human atrial cell can be downloaded in various formats as described in .

Component membrane
  values: V = -74.2525 millivolt, R = 8314 millijoule per mole kelvin, T = 306.15 kelvin, F = 96487 coulomb per mole, Cm = 0.05 nanoF
  i_Stim = {400 if time >= 0.1 and time <= 0.106; otherwise 0}
  d(V)/dtime = (-1) / Cm * (-i_Stim + i_Na + i_Ca_L + i_t + i_sus + i_K1 + i_Kr + i_Ks + i_B_Na + i_B_Ca + i_NaK + i_CaP + i_NaCa)
Component sodium_current
  values: P_Na = 0.0016 nanolitre per second
  i_Na = P_Na * m^3 * (0.9 * h1 + 0.1 * h2) * Na_c * V * F^2 / (R * T) * (exp((V - E_Na) * F / (R * T)) - 1) / (exp(V * F / (R * T)) - 1)
  E_Na = R * T / F * ln(Na_c / Na_i)
Component sodium_current_m_gate
  values: m = 0.0032017
  d(m)/dtime = (m_infinity - m) / tau_m
  m_infinity = 1 / (1 + exp((V + 27.12) / (-8.21)))
  tau_m = 4.2e-05 * exp(-((V + 25.57) / 28.8)^2) + 2.4e-05
Component sodium_current_h1_gate
  values: h1 = 0.8814
  d(h1)/dtime = (h_infinity - h1) / tau_h1
  h_infinity = 1 / (1 + exp((V + 63.6) / 5.3))
  tau_h1 = 0.03 / (1 + exp((V + 35.1) / 3.2)) + 0.0003
Component sodium_current_h2_gate
  values: h2 = 0.8742
  d(h2)/dtime = (h_infinity - h2) / tau_h2
  tau_h2 = 0.12 / (1 + exp((V + 35.1) / 3.2)) + 0.003
Component L_type_Ca_channel
  values: g_Ca_L = 3 nanosiemens, E_Ca_app = 60 millivolt, k_Ca = 0.025 millimolar
  i_Ca_L = g_Ca_L * d_L * (f_Ca * f_L_1 + (1 - f_Ca) * f_L_2) * (V - E_Ca_app)
  f_Ca = Ca_d / (Ca_d + k_Ca)
Component L_type_Ca_channel_d_L_gate
  values: d_L = 1.3005e-05
  d(d_L)/dtime = (d_L_infinity - d_L) / tau_d_L
  d_L_infinity = 1 / (1 + exp((V + 9) / (-5.8)))
  tau_d_L = 0.0027 * exp(-((V + 35) / 30)^2) + 0.002
Component L_type_Ca_channel_f_L1_gate
  values: f_L_1 = 0.9986
  d(f_L_1)/dtime = (f_L_infinity - f_L_1) / tau_f_L1
  f_L_infinity = 1 / (1 + exp((V + 27.4) / 7.1))
  tau_f_L1 = 0.161 * exp(-((V + 40) / 14.4)^2) + 0.01
Component L_type_Ca_channel_f_L2_gate
  values: f_L_2 = 0.9986
  d(f_L_2)/dtime = (f_L_infinity - f_L_2) / tau_f_L2
  tau_f_L2 = 1.3323 * exp(-((V + 40) / 14.2)^2) + 0.0626
Component Ca_independent_transient_outward_K_current
  values: g_t = 7.5 nanosiemens
  i_t = g_t * r * s * (V - E_K)
  E_K = R * T / F * ln(K_c / K_i)
Component Ca_independent_transient_outward_K_current_r_gate
  values: r = 0.0010678
  d(r)/dtime = (r_infinity - r) / tau_r
  r_infinity = 1 / (1 + exp((V - 1) / (-11)))
  tau_r = 0.0035 * exp(-(V / 30)^2) + 0.0015
Component Ca_independent_transient_outward_K_current_s_gate
  values: s = 0.949
  d(s)/dtime = (s_infinity - s) / tau_s
  s_infinity = 1 / (1 + exp((V + 40.5) / 11.5))
  tau_s = 0.4812 * exp(-((V + 52.45) / 14.97)^2) + 0.01414
Component sustained_outward_K_current
  values: g_sus = 2.75 nanosiemens
  i_sus = g_sus * r_sus * s_sus * (V - E_K)
Component sustained_outward_K_current_r_sus_gate
  values: r_sus = 0.00015949
  d(r_sus)/dtime = (r_sus_infinity - r_sus) / tau_r_sus
  r_sus_infinity = 1 / (1 + exp((V + 4.3) / (-8)))
  tau_r_sus = 0.009 / (1 + exp((V + 5) / 12)) + 0.0005
Component sustained_outward_K_current_s_sus_gate
  values: s_sus = 0.9912
  d(s_sus)/dtime = (s_sus_infinity - s_sus) / tau_s_sus
  s_sus_infinity = 0.4 / (1 + exp((V + 20) / 10)) + 0.6
  tau_s_sus = 0.047 / (1 + exp((V + 60) / 10)) + 0.3
Component delayed_rectifier_K_currents
  values: g_Ks = 1 nanosiemens, g_Kr = 0.5 nanosiemens
  i_Ks = g_Ks * n * (V - E_K)
  i_Kr = g_Kr * p_a * p_i * (V - E_K)
Component delayed_rectifier_K_currents_n_gate
  values: n = 0.0048357
  d(n)/dtime = (n_infinity - n) / tau_n
  n_infinity = 1 / (1 + exp((V - 19.9) / (-12.7)))
  tau_n = 0.7 + 0.4 * exp(-((V - 20) / 20)^2)
Component delayed_rectifier_K_currents_pa_gate
  values: p_a = 0.0001
  d(p_a)/dtime = (p_a_infinity - p_a) / tau_p_a
  p_a_infinity = 1 / (1 + exp((V + 15) / (-6)))
  tau_p_a = 0.03118 + 0.21718 * exp(-((V + 20.1376) / 22.1996)^2)
Component delayed_rectifier_K_currents_pi_gate
  p_i = 1 / (1 + exp((V + 55) / 24))
Component inward_rectifier
  values: g_K1 = 3 nanosiemens
  i_K1 = g_K1 * K_c^0.4457 * (V - E_K) / (1 + exp(1.5 * (V - E_K + 3.6) * F / (R * T)))
Component background_currents
  values: g_B_Na = 0.060599 nanosiemens, g_B_Ca = 0.078681 nanosiemens
  i_B_Na = g_B_Na * (V - E_Na)
  i_B_Ca = g_B_Ca * (V - E_Ca)
  E_Ca = R * T / (2 * F) * ln(Ca_c / Ca_i)
Component sodium_potassium_pump
  values: k_NaK_K = 1 millimolar, k_NaK_Na = 11 millimolar, i_NaK_max = 70.8253 picoamp
  i_NaK = i_NaK_max * K_c / (K_c + k_NaK_K) * Na_i^1.5 / (Na_i^1.5 + k_NaK_Na^1.5) * (V + 150) / (V + 200)
Component sarcolemmal_calcium_pump_current
  values: i_CaP_max = 4 picoamp, k_CaP = 0.0002 millimolar
  i_CaP = i_CaP_max * Ca_i / (Ca_i + k_CaP)
Component Na_Ca_ion_exchanger_current
  values: k_NaCa = 0.0374842 picoamp per millimolar 4, d_NaCa = 0.0003 per millimolar 4, gamma = 0.45
  i_NaCa = k_NaCa * (Na_i^3 * Ca_c * exp(gamma * F * V / (R * T)) - Na_c^3 * Ca_i * exp((gamma - 1) * V * F / (R * T))) / (1 + d_NaCa * (Na_c^3 * Ca_i + Na_i^3 * Ca_c))
Component intracellular_ion_concentrations
  values: Na_i = 8.5547 millimolar, Ca_i = 6.729e-05 millimolar, K_i = 129.435 millimolar, Ca_d = 7.2495e-05 millimolar, phi_Na_en = -1.68 picoamp, Vol_i = 0.005884 nanolitre, tau_di = 0.01 second
  Vol_d = 0.02 * Vol_i
  d(Na_i)/dtime = (-(i_Na + i_B_Na + 3 * i_NaK + 3 * i_NaCa + phi_Na_en)) / (Vol_i * F)
  d(K_i)/dtime = (-(i_t + i_sus + i_K1 + i_Kr + i_Ks - 2 * i_NaK)) / (Vol_i * F)
  d(Ca_i)/dtime = (-(-i_di + i_B_Ca + i_CaP - 2 * i_NaCa + i_up - i_rel)) / 2 * Vol_i * F - 0.08 * dO_TC_dtime + 0.16 * dO_TMgC_dtime + 0.045 * dO_C_dtime
  d(Ca_d)/dtime = (-(i_Ca_L + i_di)) / (2 * Vol_d * F)
  i_di = (Ca_d - Ca_i) * 2 * F * Vol_d / tau_di
  dO_C_dtime = d(O_C)/dtime
  dO_TMgC_dtime = d(O_TMgC)/dtime
  dO_TC_dtime = d(O_TC)/dtime
Component intracellular_Ca_buffering
  values: O_C = 0.0275, O_TC = 0.0133, O_TMgC = 0.1961, O_TMgMg = 0.7094, Mg_i = 2.5 millimolar
  d(O_C)/dtime = 200000 * Ca_i * (1 - O_C) - 476 * O_C
  d(O_TC)/dtime = 78400 * Ca_i * (1 - O_TC) - 392 * O_TC
  d(O_TMgC)/dtime = 200000 * Ca_i * (1 - O_TMgC - O_TMgMg) - 6.6 * O_TMgC
  d(O_TMgMg)/dtime = 2000 * Mg_i * (1 - O_TMgC - O_TMgMg) - 666 * O_TMgMg
  dO_C_dtime = 200000 * Ca_i * (1 - O_C) - 476 * O_C
  dO_TC_dtime = 78400 * Ca_i * (1 - O_TC) - 392 * O_TC
  dO_TMgC_dtime = 200000 * Ca_i * (1 - O_TMgC - O_TMgMg) - 6.6 * O_TMgC
Component cleft_space_ion_concentrations
  values: Na_c = 130.011 millimolar, Ca_c = 1.8147 millimolar, K_c = 5.3581 millimolar, tau_Na = 14.3 second, tau_K = 10 second, tau_Ca = 24.7 second, Na_b = 130 millimolar, Ca_b = 1.8 millimolar, K_b = 5.4 millimolar
  Vol_c = 0.136 * Vol_i
  d(Na_c)/dtime = (Na_b - Na_c) / tau_Na + (i_Na + i_B_Na + 3 * i_NaK + 3 * i_NaCa + phi_Na_en) / (Vol_c * F)
  d(K_c)/dtime = (K_b - K_c) / tau_K + (i_t + i_sus + i_K1 + i_Kr + i_Ks - 2 * i_NaK) / (Vol_c * F)
  d(Ca_c)/dtime = (Ca_b - Ca_c) / tau_Ca + (i_Ca_L + i_B_Ca + i_CaP - 2 * i_NaCa) / (2 * Vol_c * F)
Component Ca_handling_by_the_SR
  values: I_up_max = 2800 picoamp, k_cyca = 0.0003 millimolar, k_srca = 0.5 millimolar, k_xcs = 0.4, alpha_rel = 200000 picoamp per millimolar, Ca_rel = 0.6465 millimolar, Ca_up = 0.6646 millimolar, Vol_up = 0.0003969 nanolitre, Vol_rel = 4.41e-05 nanolitre, r_recov = 0.815 per second, O_Calse = 0.4369, F1 = 0.4284, F2 = 0.0028, tau_tr = 0.01 second, k_rel_i = 0.0003 millimolar, k_rel_d = 0.003 millimolar
  i_up = I_up_max * (Ca_i / k_cyca - k_xcs^2 * Ca_up / k_srca) / ((Ca_i + k_cyca) / k_cyca + k_xcs * (Ca_up + k_srca) / k_srca)
  i_tr = (Ca_up - Ca_rel) * 2 * F * Vol_rel / tau_tr
  i_rel = alpha_rel * (F2 / (F2 + 0.25))^2 * (Ca_rel - Ca_i)
  d(O_Calse)/dtime = 480 * Ca_rel * (1 - O_Calse) - 400 * O_Calse
  d(Ca_rel)/dtime = (i_tr - i_rel) / 2 * Vol_rel * F - 31 * dO_Calse_dtime
  d(Ca_up)/dtime = (i_up - i_tr) / (2 * Vol_up * F)
  d(F1)/dtime = r_recov * (1 - F1 - F2) - r_act * F1
  d(F2)/dtime = r_act * F1 - r_inact * F2
  r_act = 203.8 * ((Ca_i / (Ca_i + k_rel_i))^4 + (Ca_d / (Ca_d + k_rel_d))^4)
  r_inact = 33.96 + 339.6 * (Ca_i / (Ca_i + k_rel_i))^4
  dO_Calse_dtime = 480 * Ca_rel * (1 - O_Calse) - 400 * O_Calse